Biosynthesis of squalene in yeast [68,69,70,71]
Metabolic Engineering of Yeasts for the Production of the Triterpene Squalene: Current Status and Future Prospective. Shasha Zuo, et al. Microorganisms. 2025 Nov;13(11). PMC12654689, F3

Biosynthesis of squalene in yeast [68,69,70,71]. This figure was created using Biorender.com. Black arrows denote endogenous pathways. Enzymes involved in squalene biosynthesis are listed in orange. The orange spheres represent glucose. The yellow box points to acetyl-CoA, a key precursor for squalene biosynthesis; the blue boxes represent various intermediates; and the green box denotes the target product (squalene). ERG10, acetyl-CoA C-acetyltransferase; ERG13, 3-hydroxy-3-methylglutaryl-CoA synthase; tHMGR, truncated 3-hydroxy-3-methylglutaryl-CoA reductase; ERG12, mevalonate kinase; ERG8, phosphomevalonate kinase; ERG19, diphosphomevalonate decarboxylase; IDI, isopentenyl-diphosphate delta-isomerase; ERG20, bifunctional (2E,6E)-farnesyl diphosphate synthase; ERG9, squalene synthase
